Tiam2 (MGI:MGI:1344338)
Organism: Mus musculus
Type: Gene Ontology causal activity model

Annotated activities:
- Tiam2 has GTPase activator activity [PMID 11707441]
- Tiam2 has guanyl-nucleotide exchange factor activity [PMID 10364228]
- Tiam2 has protein binding [PMID 10364228]
Other statements:
- Tiam2 (located in cytoplasm) [PMID 11707441]
- Tiam2 (located in membrane) [PMID 11707441]